enviPath rule Fatty acid (n) w C3 -keto + Fatty acid (n) w C2-C3 double bond + Fatty acid (n) + Fatty acid (n) w C3 -OH > Fatty acid (n-2): [#1,#6:11]~[#6;A:4](~[#1,#6:12])(~[!#7!#8:6])\[#6:3]([H])=[#6:2](\[#1,#6:10]([H])([H])([H]))-[#6:1](-[#8-:8])=[O:9]>>[#1,#6:11]~[#6;A:4](~[#1,#6:12])(~[!#7!#8:6])[#6:3](-[#8-])=O.[#8-:8]-[#6:1](=[O:9])-[#6:2]-[#1,#6:10]([H])([H])([H])

[#1,#6:11]~[#6;A:4](~[#1,#6:12])(~[!#7!#8:6])\[#6:3]([H])=[#6:2](\[#1,#6:10]([H])([H])([H]))-[#6:1](-[#8-:8])=[O:9]
[#1,#6:11]~[#6;A:4](~[#1,#6:12])(~[!#7!#8:6])[#6:3](-[#8-])=O.[#8-:8]-[#6:1](=[O:9])-[#6:2]-[#1,#6:10]([H])([H])([H])